Benzo[a]pyrene-7,8-diol (cpd10549) in ModelSEED biochemistry

formula C20H14O2, charge 0, mass 286.0; SMILES OC1C=Cc2c(cc3ccc4cccc5ccc2c3c45)C1O; InChIKey YDXRLMMGARHIIC-UHFFFAOYSA-N

Synonyms: Benzo[a]pyrene-7,8-dihydrodiol

KEGG C14852

Formed in:
- H2O + Benzo[a]pyrene-7,8-oxide <=> Benzo[a]pyrene-7,8-diol (rxn04885, EC 3.3.2.9)
Consumed in:
- GSH + Benzo[a]pyrene-7,8-diol <=> H2O + 7,8-Dihydro-7-hydroxy-8-S-glutathionyl-benzo[a]pyrene (rxn04887, EC 2.5.1.18)
- NADPH + O2 + H+ + Benzo[a]pyrene-7,8-diol => H2O + NADP + Benzo[a]pyrene-7,8-dihydrodiol-9,10-oxide (rxn04888, EC 1.14.14.1)